1,4-dihydroxy-2-naphthoate biosynthesis in Synechococcus sp. (strain CC9311)

Class: Quinol/quinone metabolism

Sub-pathway: 1,4-dihydroxy-2-naphthoate from chorismate
Step 2 of 7: 2-succinyl-5-enolpyruvyl-6-hydroxy-3-cyclohexene-1-carboxylate synthase, gene menD (sync_1526), UniProt Q0I9Z1, EC 2.2.1.9
  isochorismate + 2-oxoglutarate + H(+) = 5-enolpyruvoyl-6-hydroxy-2-succinyl-cyclohex-3-ene-1-carboxylate + CO2 [RHEA:25593]
  Cofactors: Mg(2+), Mn(2+), thiamine diphosphate
  Function: Catalyzes the thiamine diphosphate-dependent decarboxylation of 2-oxoglutarate and the subsequent addition of the resulting succinic semialdehyde-thiamine pyrophosphate anion to isochorismate to yield 2-succinyl-5-enolpyruvyl-6-hydroxy-3-cyclohexene-1-carboxylate (SEPHCHC).
  Evidence for the pathway: by sequence model
Step 7 of 7: 1,4-dihydroxy-2-naphthoyl-CoA hydrolase, gene sync_2650, UniProt Q0I6T4, EC 3.1.2.28
  1,4-dihydroxy-2-naphthoyl-CoA + H2O = 1,4-dihydroxy-2-naphthoate + CoA + H(+) [RHEA:26309]
  Evidence for the pathway: by sequence model
